Organism: Homo sapiens

Regulation collected from pathway and interaction resources:
1. MAPK8 (Mitogen-activated protein kinase 8) activates [this gene product] [HINT, IntAct, Lit-BM-17, Wang; PMID 27880917, 33961781, 21900206, 26186194]
2. Signalling regulators without a cited paper, each activates [this gene product]: ATF2, MAPK14, MAPK3 [Wang]
3. MYCN (N-myc proto-oncogene protein) induces transcription of [this gene product] [HTRI, HTRIdb, DoRothEA confidence D; PMID 16093321]

Intercellular roles and location: intracellular
SignaLink pathways: Receptor tyrosine kinase

Target: DUSP8
Identifier: Q13202
Protein name: Dual specificity protein phosphatase 8